OR5P2 (Homo sapiens): relations recorded in Comparative Toxicogenomics Database
This database curates links between chemicals and genes. Its gene-to-gene pairs are inferred by rule, often only because both genes are linked to the same chemical, so the cited papers may not show a direct effect.

OR5P2 is affected by CGP 52608 [PMID 28238834]; Lactic Acid [PMID 30851411]; arsenite(3-) [PMID 23974009]; benzo[a]pyrene [PMID 27901495]; crocidolite asbestos [PMID 17331233].
OR5P2 is in a complex with RORA.